L-lysine biosynthesis via DAP pathway in Staphylococcus aureus (strain JH1)

Class: Amino-acid biosynthesis

Sub-pathway: (S)-tetrahydrodipicolinate from L-aspartate
Step 3 of 4: 4-hydroxy-tetrahydrodipicolinate synthase, gene dapA (SaurJH1_1485), UniProt A6U1L6, EC 4.3.3.7
  L-aspartate 4-semialdehyde + pyruvate = (2S,4S)-4-hydroxy-2,3,4,5-tetrahydrodipicolinate + H2O + H(+) [RHEA:34171]
  Location: Cytoplasm
  Function: Catalyzes the condensation of (S)-aspartate-beta-semialdehyde [(S)-ASA] and pyruvate to 4-hydroxy-tetrahydrodipicolinate (HTPA).
  Evidence for the pathway: by sequence model
Step 4 of 4: 4-hydroxy-tetrahydrodipicolinate reductase, gene dapB (SaurJH1_1486), UniProt A6U1L7, EC 1.17.1.8
  (S)-2,3,4,5-tetrahydrodipicolinate + NAD(+) + H2O = (2S,4S)-4-hydroxy-2,3,4,5-tetrahydrodipicolinate + NADH + H(+) [RHEA:35323]
  (S)-2,3,4,5-tetrahydrodipicolinate + NADP(+) + H2O = (2S,4S)-4-hydroxy-2,3,4,5-tetrahydrodipicolinate + NADPH + H(+) [RHEA:35331]
  Location: Cytoplasm
  Function: Catalyzes the conversion of 4-hydroxy-tetrahydrodipicolinate (HTPA) to tetrahydrodipicolinate.
  Evidence for the pathway: by sequence model

Sub-pathway: LL-2,6-diaminopimelate from (S)-tetrahydrodipicolinate (acetylase route)
Step 1 of 3: 2,3,4,5-tetrahydropyridine-2,6-dicarboxylate N-acetyltransferase, gene dapH (SaurJH1_1487), UniProt A6U1L8, EC 2.3.1.89
  (S)-2,3,4,5-tetrahydrodipicolinate + acetyl-CoA + H2O = L-2-acetamido-6-oxoheptanedioate + CoA [RHEA:13085]
  Evidence for the pathway: by sequence model
